Mechanisms that Regulate Stem Cell Aging and Life Span
Mechanisms that Regulate Stem Cell Aging and Life Span. Robert A.J. Signer, et al. Cell Stem Cell. ;12(2):152-165. PMC3641677, Figure 4

A variety of tyrosine kinase receptors, including the insulin receptor, activate the PI3K pathway, which leads to the activation of both mTORC1 and mTOCR2 (). mTORC2 can phosphorylate and activate Akt, SGK, and protein kinase C (PKC). Activated Akt can phosphorylate FoxO transcription factors, restricting their localization to the cytosol. FoxOs that translocate to the nucleus can transcriptionally activate the expression of a variety of genes, including protein folding chaperones, antioxidant enzymes, and metabolic regulators (). Activated Akt can also activate mTORC1 by phosphorylating TSC2, which relieves the inhibitory effects of the TSC1/TSC2 complex on Rheb. mTORC1 activates mechanisms that promote protein translation and lipid and nucleic acid synthesis and inhibit autophagy. The components of these pathways that have not yet been studied in stem cells are likely to regulate stem cell function and perhaps even stem cell aging.

Candidate Homo sapiens genes, from OCR of the figure and alias matching: IGF1, IGF1R, PTEN, TSC1, TSC2, RHEB, EIF4E
